GABAA receptor 

Organism: Homo sapiens

Subunits:
Gamma-aminobutyric acid receptor subunit alpha-1 (GABRA1, UniProt P14867). GABA, the major inhibitory neurotransmitter in the vertebrate brain, mediates neuronal inhibition by binding to the GABA/benzodiazepine receptor and opening an integral chloride channel
Gamma-aminobutyric acid receptor subunit beta-2 (GABRB2, UniProt P47870). GABA, the major inhibitory neurotransmitter in the vertebrate brain, mediates neuronal inhibition by binding to the GABA/benzodiazepine receptor and opening an integral chloride channel
Gamma-aminobutyric acid receptor subunit gamma-2 (GABRG2, UniProt P18507). GABA, the major inhibitory neurotransmitter in the vertebrate brain, mediates neuronal inhibition by binding to the GABA/benzodiazepine receptor and opening an integral chloride channel